Pathway: lipoprotein biosynthesis (signal peptide cleavage)
Organism: Bacillus cereus (strain ATCC 10987 / NRS 248)

Class: Protein modification

Member: Lipoprotein signal peptidase, gene lspA (BCE_3938), UniProt Q732H6, EC 3.4.23.36
  Release of signal peptides from bacterial membrane prolipoproteins. Hydrolyzes -Xaa-Yaa-Zaa-|-(S,diacylglyceryl)Cys-, in which Xaa is hydrophobic (preferably Leu), and Yaa (Ala or Ser) and Zaa (Gly or Ala) have small, neutral side chains.
  Location: Cell membrane; Multi-pass membrane protein
  Function: This protein specifically catalyzes the removal of signal peptides from prolipoproteins.
  Evidence for the pathway: by sequence model
